Thiamine diphosphate biosynthesis in Saccharolobus islandicus (strain M.16.4 / Kamchatka #3) (Sulfolobus islandicus)

Class: Cofactor biosynthesis

Member: Thiamine thiazole synthase, gene thi4 (M164_1717), UniProt C4KIA7, EC 2.4.2.59
  hydrogen sulfide + glycine + NAD(+) = ADP-5-ethyl-4-methylthiazole-2-carboxylate + nicotinamide + 3 H2O + H(+) [RHEA:55704]
  Cofactors: Fe(2+)
  Function: Involved in the biosynthesis of the thiazole moiety of thiamine. Catalyzes the conversion of NAD and glycine to adenosine diphosphate 5-(2-hydroxyethyl)-4-methylthiazole-2-carboxylate (ADT), an adenylated thiazole intermediate, using free sulfide as a source of sulfur.
  Evidence for the pathway: by sequence model
Member: Phosphomethylpyrimidine synthase, gene thiC (M164_0948), UniProt C4KG47, EC 4.1.99.17
  5-amino-1-(5-phospho-beta-D-ribosyl)imidazole + S-adenosyl-L-methionine = 4-amino-2-methyl-5-(phosphooxymethyl)pyrimidine + CO + 5'-deoxyadenosine + formate + L-methionine + 3 H(+) [RHEA:24840]
  Cofactors: [4Fe-4S] cluster
  Function: Catalyzes the synthesis of the hydroxymethylpyrimidine phosphate (HMP-P) moiety of thiamine from aminoimidazole ribotide (AIR) in a radical S-adenosyl-L-methionine (SAM)-dependent reaction.
  Evidence for the pathway: by sequence model
Member: Probable tRNA sulfurtransferase, gene thiI (M164_1817), UniProt C4KIK6, EC 2.8.1.4
  [ThiI sulfur-carrier protein]-S-sulfanyl-L-cysteine + a uridine in tRNA + 2 reduced [2Fe-2S]-[ferredoxin] + ATP + H(+) = [ThiI sulfur-carrier protein]-L-cysteine + a 4-thiouridine in tRNA + 2 oxidized [2Fe-2S]-[ferredoxin] + AMP + diphosphate [RHEA:24176]
  [ThiS sulfur-carrier protein]-C-terminal Gly-Gly-AMP + S-sulfanyl-L-cysteinyl-[cysteine desulfurase] + AH2 = [ThiS sulfur-carrier protein]-C-terminal-Gly-aminoethanethioate + L-cysteinyl-[cysteine desulfurase] + A + AMP + 2 H(+) [RHEA:43340]
  Location: Cytoplasm
  Function: Catalyzes the ATP-dependent transfer of a sulfur to tRNA to produce 4-thiouridine in position 8 of tRNAs, which functions as a near-UV photosensor. Also catalyzes the transfer of sulfur to the sulfur carrier protein ThiS, forming ThiS-thiocarboxylate. This is a step in the synthesis of thiazole, in the thiamine biosynthesis pathway. The sulfur is donated as persulfide by IscS.
  Evidence for the pathway: by sequence model
